Pathway figure: Bioinformatics pipeline used to detect human TFs associated with high-risk HPV strains
Paper: HPV as a Molecular Hacker: Computational Exploration of HPV-Driven Changes in Host Regulatory Networks. Massimiliano Chetta, et al. Viruses. 2025 Sep;17(9). PMC12474435, F1
Possible Homo sapiens genes, matched automatically to the figure's text: AIRE, CLOCK, DBP, FOXO4, FOXJ3, GLI3, HOXB13, HOXA9, HOXB7, LHX3, MAF, HOXB8, MEF2C, NFE2L2, NFATC2, NFATC3, NFATC4, NKX3-2, PBX2, OSR2, NR1H3, NKX6-1, SRY, SOX17, ZFP42, ZNF394, ZFP82, ZNF250, DUX4, ZNF816

Caption: Bioinformatics pipeline used to detect human TFs associated with high-risk HPV strains. The workflow is divided into three main steps. Step 1: Genomic sequences from 15 high-risk HPV types (HPV16, HPV18, HPV31, HPV33, HPV35, HPV39, HPV45, HPV51, HPV52, HPV56, HPV58, HPV59, HPV66, and HPV68) were collected and analyzed using the MEME-ChIP tool from the MEME Suite. This tool performs de novo motif discovery to identify overrepresented DNA motifs across the viral sequences. The human genome was used as a reference background to filter out nonspecific motifs. HPV genome sequences are analyzed by MEME to generate motifs, which are carried forward as shown by the dashed blue arrows. Step 2: The top three most statistically significant motifs (based on E-values ranging from 5.7 × 10−128 to 6.7 × 10−127) were selected and visualized as sequence logos. These motifs were then compared to known transcription factor binding site (TFBS) databases using Tomtom, a motif comparison tool. Each motif is color-coded (light blue, red, or green) and connected via dashed lines to its corresponding TFs, allowing direct visual mapping between motif discovery and TF annotation. Step 3: The transcription factors predicted to bind each motif were grouped and color-coded accordingly (light blue, red, and green boxes) to match the motifs in Step 2. These TFs were further analyzed using Enrichr for functional enrichment (e.g., biological processes, molecular functions, pathways) and STRING for protein-protein interaction network analysis, as indicated by the arrows. This integrative approach helps to reveal potential host regulatory factors hijacked by HPV and their involvement in cellular pathways relevant to viral infection and carcinogenesis
